Organism: Bacillus cereus (strain 03BB102)

Sub-pathway: L-tryptophan from chorismate
Step 2 of 5: Anthranilate phosphoribosyltransferase, gene trpD (BCA_1279), UniProt C1ELE7, EC 2.4.2.18
  N-(5-phospho-beta-D-ribosyl)anthranilate + diphosphate = 5-phospho-alpha-D-ribose 1-diphosphate + anthranilate [RHEA:11768]
  Cofactors: Mg(2+)
  Evidence for the pathway: by sequence model
Step 3 of 5: N-(5'-phosphoribosyl)anthranilate isomerase, gene trpF (BCA_1281), UniProt C1ELE9, EC 5.3.1.24
  N-(5-phospho-beta-D-ribosyl)anthranilate = 1-(2-carboxyphenylamino)-1-deoxy-D-ribulose 5-phosphate [RHEA:21540]
  Evidence for the pathway: by sequence model
Step 4 of 5: Indole-3-glycerol phosphate synthase, gene trpC (BCA_1280), UniProt C1ELE8, EC 4.1.1.48
  1-(2-carboxyphenylamino)-1-deoxy-D-ribulose 5-phosphate + H(+) = (1S,2R)-1-C-(indol-3-yl)glycerol 3-phosphate + CO2 + H2O [RHEA:23476]
  Evidence for the pathway: by sequence model
Step 5 of 5: Tryptophan synthase alpha chain, gene trpA (BCA_1283), UniProt C1ELF1, EC 4.2.1.20
  (1S,2R)-1-C-(indol-3-yl)glycerol 3-phosphate + L-serine = D-glyceraldehyde 3-phosphate + L-tryptophan + H2O [RHEA:10532]
  Function: The alpha subunit is responsible for the aldol cleavage of indoleglycerol phosphate to indole and glyceraldehyde 3-phosphate.
  Evidence for the pathway: by sequence model
Step 5 of 5: Tryptophan synthase beta chain, gene trpB (BCA_1282), UniProt C1ELF0, EC 4.2.1.20
  (1S,2R)-1-C-(indol-3-yl)glycerol 3-phosphate + L-serine = D-glyceraldehyde 3-phosphate + L-tryptophan + H2O [RHEA:10532]
  Cofactors: pyridoxal 5'-phosphate
  Evidence for the pathway: by sequence model

Pathway: L-tryptophan biosynthesis (amino-acid biosynthesis) in Bacillus cereus (strain 03BB102).
